Arformoterol Drug Metabolism Action Pathway (PW145353)

Organism: Homo sapiens
Category: Drug Action

Compounds and other labels in the diagram
Arformoterol